nuclear receptor subfamily 1 group F member 4
KEGG ortholog K14033
Symbol: NR1F4

## Functional classification
- KEGG Orthology (KO) > Brite Hierarchies > Protein families: genetic information processing > Transcription factors
- KEGG Orthology (KO) > Brite Hierarchies > Protein families: signaling and cellular processes > Nuclear receptors
- Transcription factors > Eukaryotic type > Zinc finger > Cys4 thyroid hormone receptor-like
- Nuclear receptors > 1. Thyroid hormone like > 1F. RAR-related orphan receptor

## Genes in model organisms
- Drosophila melanogaster (fruit fly): Hr3

## References
- Koelle MR et al. DHR3: a Drosophila steroid receptor homolog. Proc Natl Acad Sci U S A 89:6167-71 (1992) PMID:1631105
- Lam G et al. DHR3 is required for the prepupal-pupal transition and differentiation of adult structures during Drosophila metamorphosis. Dev Biol 212:204-16 (1999) doi:10.1006/dbio.1999.9343
